Possible Homo sapiens genes, matched automatically to the figure's text: COMT, AMT, CS

Caption: Schematic diagram of the biosynthetic pathway of capsaicin [8]
Paper: The Transcription Factor CcMYB330 Regulates Capsaicinoid Biosynthesis in Pepper Fruits. Hong Cheng, et al. Int J Mol Sci. 2025 Feb;26(4). PMC11854957, F1
Pathway figure: Transcription Factor CcMYB330 Regulates Capsaicinoid Biosynthesis in Pepper Fruits
